MetaCyc pathway: trans, trans-farnesyl diphosphate biosynthesis

3 reactions in ModelSEED biochemistry, ordered through shared intermediates.

1. rxn00830 | Isopentenyl-diphosphate delta3-delta2-isomerase | Isopentenyldiphosphate <=> DMAPP | EC 5.3.3.2; dG'0 -1.2 +/- 0.0 kcal/mol (openTECR)
2. rxn01213 | GPPSYN-RXN | Isopentenyldiphosphate + DMAPP => PPi + Geranyldiphosphate | EC 2.5.1.1
3. rxn01466 | Geranyl-diphosphate:isopentenyl-diphosphate geranyltrans-transferase | Isopentenyldiphosphate + Geranyldiphosphate => PPi + Farnesyldiphosphate | EC 2.5.1.10

Classes: ; Geranylgeranyl Diphosphate Biosynthesis; Polyprenyl Biosynthesis; Ubiquinol Biosynthesis; Ergosterol Biosynthesis; Quinol and Quinone Biosynthesis; Diterpenoid Biosynthesis; Sterol Biosynthesis; Generation of Precursor Metabolite and Energy; Cofactor, Prosthetic Group, Electron Carrier, and Vitamin Biosynthesis; Terpenoid Biosynthesis; Fatty Acid and Lipid Biosynthesis; Secondary Metabolite Biosynthesis

Contained in: all-trans-farnesol biosynthesis; polyisoprenoid biosynthesis (E. coli); bisabolene biosynthesis (engineered); superpathway of geranylgeranyldiphosphate biosynthesis I (via mevalonate); superpathway of ubiquinol-8 biosynthesis (prokaryotic); superpathway of geranylgeranyl diphosphate biosynthesis II (via MEP); taxadiene biosynthesis (engineered); superpathway of ergosterol biosynthesis II; superpathway of ergosterol biosynthesis I; superpathway of chorismate metabolism; Methanobacterium thermoautotrophicum biosynthetic metabolism; superpathway of cholesterol biosynthesis

Contains: geranyl diphosphate biosynthesis